Automatic matches of the figure's words to Homo sapiens gene names (unchecked): TLR4, SOCS3, GPR78, CCL5, ATF4, CCR5, PTEN, RICTOR, PDE3B, CPE, GPR17, POMC, AGRP, STAT3

Caption: Molecular mechanisms of insulin functions and associated modifications in the hypothalamus. Insulin enters the hypothalamus and suppresses food intake and hepatic glucose production. Many molecules disturb hypothalamic insulin signaling at several sites in response to saturated fatty acids (SFA), inflammation, and excess nutrition. Hypothalamic insulin also affects metabolic processes in white adipose tissue (WAT) and brown adipose tissue (BAT). The dot line shows a pathway less confirmed, and the dot line with “?” is a hypothetical unconfirmed pathway.
Paper: Molecular Mechanisms of Hypothalamic Insulin Resistance. Hiraku Ono. Int J Mol Sci. 2019 Mar;20(6):1317. PMC6471380, F1
Pathway figure: Molecular mechanisms of insulin functions and associated modifications in the hypothalamus
